chrng (ZFIN:ZDB-GENE-030131-3805)
GO-CAM causal activity model. Organism: Danio rerio.

Annotated activities:
- chrng acts causally upstream of or within synaptic transmission, cholinergic [PMID 21844221]
Other statements:
- chrng (contributes to acetylcholine receptor activity) [PMID 22580045]
- chrng (part of acetylcholine-gated channel complex) [PMID 22580045]